MNXR180614: R_Bc15

Reaction: L-valine = L-Valine_biomass
Not balanced or not checked.
Compounds:
- L-valine (MNXM199; chebi:57762), C5H11NO2, charge 0, SMILES CC(C)[C@H]([NH3+])C(=O)[O-]
- L-Valine_biomass (MNXM527831; seedM:cpd29817)

The same reaction in each source database:
- ModelSEED rxn34282 (R_Bc15): L-Valine = L-Valine_biomass
